Possible Homo sapiens genes, matched automatically to the figure's text: ATF2, 108348018, UCP1, RXRA

Caption: Schematic diagram of the signaling pathway of UCP1 transcription in brown fat.
Paper: p38 Mitogen-Activated Protein Kinase Is the Central Regulator of Cyclic AMP-Dependent Transcription of the Brown Fat Uncoupling Protein 1 Gene. Wenhong Cao, et al. Mol Cell Biol. 2004 Apr;24(7):3057-3067. PMC371122, F7
Pathway figure: Signaling pathway of UCP1 transcription in brown fat
